Pathway figure: Model for growth induction by S
Paper: Streptomyces Volatiles Alter Auxin/Cytokinin Signaling, Root Architecture, and Growth Rate in Arabidopsis thaliana via Signaling Through the KISS ME DEADLY Gene Family. Bradley R. Dotson, et al. Plants (Basel). 2026 Jan;15(1). PMC12788082, F5

Caption: A model for growth induction by S. coelicolor volatiles via KMD proteins active at the auxin-cytokinin signaling intersection. Components induced by S. coelicolor (S.c.) volatiles are colored in red, auxin pathway components in yellow, and cytokinin response pathway components are blue. Connectors ending in arrows or blocks indicate activation and suppression, respectively, and dotted lines represent movement of the compounds to the activation sites. The A. thaliana volatile response is caused by S.c. volatile perception by the plant cell. This leads to the upregulation of the KISS ME DEADLY (KMD) protein family that suppresses cytokinin signaling through the degradation of Type-B ARR proteins [23], as well as inhibiting phenylpropanoid metabolism [38]. Auxiliary to this, pectinolytic cell-wall-modifying enzymes are enhanced. The reduction in Type-B ARR proteins would lead to decreased expression of SHY2, decreasing its suppression of the auxin efflux transporters PINs, leading to increased auxin transport and signaling [12]. Auxin is transported into the plant cell via the influx transporter AUX1/LAX family [12]. Auxin then becomes a ligand of the F-box receptor protein TIR1 that binds and inhibits the AUX/IAAs transcriptional repressors, preventing their interaction with promoter elements in auxin-inducible genes [39]. ARF transcription factors are instead attracted to these promoters and activate the transcription of auxin-responsive genes, such as the SMALL AUXIN UP RNAs (SAURs) that promote cell expansion [12]. Also induced by ARFs are the AUX/IAA repressing transcription factors, which then act as a close valve for the system [12]. ARF5 has an additive response to promote the cytokinin signaling suppressor AHP6, which inhibits the cytokinin receptor AHK/CRE1 phospho-transfer to AHP1-5 proteins [12]. The reduced phosphorylation of AHP1-5 leads to inactivation of Type-B ARR proteins and enhanced suppression by ambient Type-A ARRs proteins [12]
